Automatic matches of the figure's words to Homo sapiens gene names (unchecked): MAVS, CGAS, CGA, TANK, TBK1, IRF3

Caption: Involvement of ubiquitin in the key signaling pathways important for IFN production and IFN responses. Illustrated on the left side of the grey dashed line, abnormal presence of vDNA (in dark blue) or viral dsRNA (in light blue) is detected by DNA sensor cGAS (Cyclic GMP-AMP synthase) or RNA sensor RIG-I (Retinoic acid-inducible gene I), which triggers the activation of their respective signaling to induce IFN production as described in the text. On the right side of the grey dashed line, secreted IFN interacts with IFN receptor depicted in green Y-shaped line. IFN and receptor work in either autocrine or paracrine fashion to induce the activation of JAK/STAT pathway and promote ISG expression. Steps of IFN production and responses involving ubiquitination and viral regulations of the ubiquitination process are discussed in the text.
Paper: Specificity in Ubiquitination Triggered by Virus Infection. Haidong Gu, et al. Int J Mol Sci. 2020 Jun;21(11):4088. PMC7313089, F2
Pathway figure: Involvement of ubiquitin in the key signaling pathways important for IFN production and IFN responses
